Reaction: gibberellin A12 + 3 an oxidized flavin + 4 H2O = 3 a reduced flavin + ent-kaur-16-en-19-oate + 3 O2
Not balanced or not checked.
Compounds:
- gibberellin A12 (MNXM496901; chebi:58627), C20H26O4, charge -2, SMILES C=C1C[C@]23C[C@H]1CC[C@H]2[C@]1(C)CCC[C@@](C)(C(=O)[O-])[C@H]1[C@@H]3C(=O)[O-]
- an oxidized flavin (MNXM729100; chebi:60531), C12H8N4O2*, charge -1, SMILES [*]N1C2=CC(C)=C(C)C=C2N=C2C(=O)[N-]C(=O)N=C21
- H2O (WATER; mnx:WATER), H2O, charge 0, SMILES [H]O[H]
- a reduced flavin (MNXM728238; chebi:62787), C12H11N4O2*, charge 0, SMILES [*]N1C2=CC(C)=C(C)C=C2NC2=C1NC(=O)NC2=O
- ent-kaur-16-en-19-oate (MNXM728350; chebi:57297), C20H29O2, charge -1, SMILES C=C1C[C@@]23CC[C@H]4[C@@](C)(CCC[C@@]4(C)C(=O)[O-])[C@@H]2CC[C@@H]1C3
- O2 (MNXM735438; chebi:15379), O2, charge 0, SMILES O=O

The same reaction in each source database:
- MetaCyc: ent-kaur-16-en-19-oate + 3 dioxygen + 3 a reduced [NADPH-hemoprotein reductase] => gibberellin A12 + 4 H2O + 3 an oxidized [NADPH-hemoprotein reductase] + H+

Names: ent-kaurenoic acid monooxygenase
EC numbers: 1.14.14.107 (ent-kaurenoic acid monooxygenase)
Source identifiers: MetaCyc RXN-13189
MetaNetX MNXR150738
